# SPACA5B
Organism: Homo sapiens
Identifier: Q96QH8
Protein name: Sperm acrosome-associated protein 5

Regulation collected from pathway and interaction resources:
1. FOXP3 (Forkhead box protein P3) regulates transcription of SPACA5B [HTRIdb; PMID 20554955]

Intercellular roles and location: ecm, intracellular, secreted